An enzyme

Reaction:
  1,5-anhydro-D-fructose = 1,5-anhydro-4-deoxy-D-glycero-hex-3-en-2-ulose + H2O

Reactions in KEGG:
  1,5-Anhydro-D-fructose <=> 1,5-Anhydro-4-deoxy-D-glycero-hex-3-en-2-ulose + H2O (R09694)

Substrates:
  1,5-anhydro-D-fructose

Products:
  1,5-anhydro-4-deoxy-D-glycero-hex-3-en-2-ulose; H2O

The enzyme described above: 1,5-anhydro-D-fructose dehydratase
EC 4.2.1.111
Class: Lyases > Carbon-oxygen lyases > Hydro-lyases
Systematic name: 1,5-anhydro-D-fructose hydro-lyase (ascopyrone-M-forming)
Also called: 1,5-anhydro-D-fructose 4-dehydratase; 1,5-anhydro-D-fructose hydrolyase; 1,5-anhydro-D-arabino-hex-2-ulose dehydratase; AFDH; AF dehydratase; 1,5-anhydro-D-fructose hydro-lyase

Comment:
  This enzyme catalyses one of the steps in the anhydrofructose pathway, which leads to the degradation of glycogen and starch via 1,5-anhydro-D-fructose [1,2]. The other enzymes involved in this pathway are EC 4.2.1.110 (aldos-2-ulose dehydratase), EC 4.2.2.13 [exo-(1->4)-alpha-D-glucan lyase] and EC 5.3.2.7 (ascopyrone tautomerase). Requires divalent (Ca2+ or Mg2+) or monovalent cations (Na+) for optimal activity. Unlike EC 4.2.1.110, the enzyme is specific for 1,5-anhydro-D-fructose as substrate and shows no activity towards aldose-2-uloses such as 2-dehydroglucose [1,2,3]. In addition, it is inhibited by its end-product ascopyrone M [2] and it cannot convert ascopyrone M into microthecin, as can EC 4.2.1.110.

History:
  EC 4.2.1.111 created 2006

References:
  Yu S et al. Enzymatic description of the anhydrofructose pathway of glycogen degradation; I. Identification and purification of anhydrofructose dehydratase, ascopyrone tautomerase and alpha-1,4-glucan lyase in the fungus Anthracobia melaloma. Biochim Biophys Acta 1672:120-9 (2004) PMID:15110094
  Yu S and Fiskesund R. The anhydrofructose pathway and its possible role in stress response and signaling. Biochim Biophys Acta 1760:1314-22 (2006) PMID:16822618
  Yu S. Enzymatic description of the anhydrofructose pathway of glycogen degradation II. Gene identification and characterization of the reactions catalyzed by aldos-2-ulose dehydratase that converts 1,5-anhydro-D-fructose to microthecin with ascopyrone M as the intermediate. Biochim Biophys Acta 1723:63-73 (2005) PMID:15716041
